MNXR161468: Phospholipid: diacylglycerol acyltransferase (16:1(9Z)/16:0/20:5(5Z,8Z,11Z,14Z,17Z))

Reaction: 1,2-Diacyl-sn-glycerol(16:1(9Z)/16:0) (MNXM1091520) + Phosphatidylcholine(14:0/20:5(5Z,8Z,11Z,14Z,17Z)) (MNXM1093714) = 1-14:0-2-lysophosphatidylcholine (MNXM1091648) + Triacylglycerol (16:1(9Z)/16:0/20:5(5Z,8Z,11Z,14Z,17Z)) (MNXM1094193)
Not balanced or not checked.
Compounds:
- 1,2-Diacyl-sn-glycerol(16:1(9Z)/16:0) (MNXM1091520; biggM:12dgr1619Z160)
- Phosphatidylcholine(14:0/20:5(5Z,8Z,11Z,14Z,17Z)) (MNXM1093714; biggM:pc140205n3)
- 1-14:0-2-lysophosphatidylcholine (MNXM1091648; biggM:1agpc140)
- Triacylglycerol (16:1(9Z)/16:0/20:5(5Z,8Z,11Z,14Z,17Z)) (MNXM1094193; biggM:tag1619Z160205n3)

The same reaction in each source database:
- BiGG PLDAGAT_HDE_PALM_EPA_PC_1_c (Phospholipid: diacylglycerol acyltransferase (16:1(9Z)/16:0/20:5(5Z,8Z,11Z,14Z,17Z))): 1-14:0-2-lysophosphatidylcholine + Triacylglycerol (16:1(9Z)/16:0/20:5(5Z,8Z,11Z,14Z,17Z)) = 1,2-Diacyl-sn-glycerol(16:1(9Z)/16:0) + Phosphatidylcholine(14:0/20:5(5Z,8Z,11Z,14Z,17Z))
